JUN (Jun proto-oncogene, AP-1 transcription factor subunit) (part 3 of 4)
Homo sapiens, CollecTRI2

Regulator class: DNA-binding transcription factor
Content: signed links from curated resources and from text mining of abstracts (ExTRI2); counts in brackets are statements of an increase or a decrease

Activated targets, continued:
- LRPAP1: ExTRI2 (3 up, 0 down); PMID 15047839
- GAP43: ExTRI2 (3 up, 0 down); PMID 11122335, 17619016, 9651209
- RHOB: ExTRI2, TRRUST, DoRothEA_A (11 up, 0 down); PMID 21565167, 24636898, 26098773, 21084431, 9388198
- VIM: ExTRI2, TFactS, GEREDB, DoRothEA_A (23 up, 2 down); PMID 16831196, 14654785, 7986748, 7568884, 8654956, 34041752, 2922288, 10978519 and 14 more
- ADAMTS7: ExTRI2 (2 up, 0 down); PMID 27516213
- AGRP: ExTRI2; PMID 36641530
- CDK5RAP3: ExTRI2; PMID 31829413
- AKT1: ExTRI2 (6 up, 3 down); PMID 31963305, 25987255, 26698232, 31645130, 34422997, 29779087, 19910471, 27415427 and 3 more
- PLA2G1B: ExTRI2 (3 up, 0 down); PMID 21268080, 3868480, 35587925, 24264044
- CDK5 (cyclin dependent kinase 5): ExTRI2 (2 up, 0 down); PMID 12706249, 11124971, 7490100
- MDM2: ExTRI2, TFactS, GEREDB (8 up, 0 down); PMID 10348347, 25602366, 34425169, 19638633, 19374191, 29706626, 11781307
- INHBE: ExTRI2; PMID 8489245
- EDNRB: ExTRI2 (3 up, 0 down); PMID 11093771, 11457849, 24265756
- PRMT5: ExTRI2; PMID 33795785
- RAC1: ExTRI2; PMID 24742962
- KDM4B: ExTRI2 (2 up, 0 down); PMID 35728620, 30683841
- HSPA5: ExTRI2 (6 up, 0 down); PMID 18641051, 29075181, 11719466, 11127825, 37983263
- KRT15: ExTRI2, NTNU Curated (3 up, 0 down); PMID 22761689, 15060141
- IL12B: ExTRI2, TRRUST, CytReg, GEREDB, NTNU Curated, DoRothEA_A (14 up, 3 down); PMID 14688340, 15270850, 25567680, 15187114, 11279072, 20121399, 19893639, 27091040 and 5 more
- ERBB2: ExTRI2, GEREDB, NTNU Curated (8 up, 0 down); PMID 16786139, 21384344, 30254460
- IGKV4-1: ExTRI2; PMID 34113102
- SLC8A1: ExTRI2, NTNU Curated (4 up, 0 down); PMID 19945464, 27106803
- NOXO1: ExTRI2, NTNU Curated (2 up, 0 down); PMID 18929641
- ENDOG (endonuclease G): ExTRI2; PMID 21460199
- IL17C: ExTRI2; PMID 36130829
- PRDX6: ExTRI2, TFactS (2 up, 0 down); PMID 26061816
- STAT3: ExTRI2, NTNU Curated (5 up, 2 down); PMID 22586032, 11463377
- FUT4: ExTRI2 (4 up, 0 down); PMID 29278651
- GLIS1: ExTRI2 (2 up, 0 down); PMID 24383088, 32047936
- KDR: ExTRI2 (3 up, 1 down); PMID 31744543, 34205419, 36371601, 19834490
- EIF2A: ExTRI2; PMID 29075181
- ACP5: ExTRI2, TFactS; PMID 34401407, 15073183
- PLIN2: ExTRI2 (6 up, 0 down); PMID 16272134, 24875360, 18854426, 19383873
- NPPA: ExTRI2, GEREDB, NTNU Curated (14 up, 3 down); PMID 1530876, 16690042, 12729799, 15961069, 8417355, 8507443, 9295358, 7721415 and 6 more
- UTS2: ExTRI2; PMID 24481965
- LENEP: ExTRI2; PMID 11376938
- DNM2: ExTRI2 (2 up, 0 down); PMID 25582828
- HBA1 (hemoglobin subunit alpha 1): NTNU Curated; PMID 24336657
- SFTPA1: ExTRI2 (5 up, 3 down); PMID 19712733, 35689653, 21112663, 14751851, 10914330
- CRTAM: ExTRI2 (3 up, 0 down); PMID 25910959, 19695707
- RASGRF1: NTNU Curated (3 up, 0 down); PMID 15798216
- PTK2: ExTRI2; PMID 15962314
- OXT (oxytocin/neurophysin I prepropeptide): ExTRI2; PMID 8713950
- PMAIP1: ExTRI2; PMID 22351695, 23593480
- NDRG1: ExTRI2 (2 up, 1 down); PMID 11865053, 30337371, 34512147
- COL7A1 (collagen type VII alpha 1 chain): ExTRI2 (3 up, 0 down); PMID 33368156, 11547566, 9092567
- RXRA: ExTRI2 (2 up, 0 down); PMID 11398178, 10915783, 8940178
- MYH9: ExTRI2 (4 up, 0 down); PMID 32296025, 31594754, 35296779, 34887392, 35114328
- COL1A2: ExTRI2, NTNU Curated (9 up, 4 down); PMID 12384935, 12208239, 9242631, 12921625, 8621730, 25303440, 12393033, 24142195 and 4 more
- CYP2E1: ExTRI2; PMID 11804847
- HDC: ExTRI2, GEREDB (5 up, 0 down); PMID 9142914
- BPIFA1: ExTRI2 (3 up, 0 down); PMID 21899893, 26646664
- PLAGL1: ExTRI2, GEREDB (2 up, 0 down); PMID 16061485
- IAPP: ExTRI2 (7 up, 0 down); PMID 21589925, 21116608
- LEP: ExTRI2 (2 up, 1 down); PMID 29018059, 25573199, 11369443, 24410132, 21806545
- IL2: ExTRI2, HTRI, TRRUST, TFactS, CytReg, NTNU Curated, DoRothEA_A (163 up, 14 down); PMID 8468462, 7642615, 9233628, 7739550, 8660843, 7565732, 8473495, 9590239 and 166 more
- IGHMBP2: ExTRI2; PMID 38092988
- PTMA: ExTRI2; PMID 26517516
- WNK4: NTNU Curated; PMID 20943203
- IL12A: ExTRI2, TRRUST, DoRothEA_A; PMID 22904313, 8647196, 30117603, 36916737
- KRT16: ExTRI2, TRRUST, SIGNOR, DoRothEA_A (12 up, 0 down); PMID 12954631, 16214953, 17215518, 17623675
- VTI1A: ExTRI2; PMID 15371541
- ITGA6 (integrin subunit alpha 6): ExTRI2; PMID 20353996, 19405119
- CCR1: ExTRI2; PMID 23023367
- FOXM1: ExTRI2 (2 up, 0 down); PMID 31233189
- SPP1: ExTRI2, TFactS, NTNU Curated, DoRothEA_A (62 up, 1 down); PMID 20339243, 21467818, 15557322, 23085633, 17360982, 19880446, 30190333, 20427276 and 38 more
- TGFBR2: ExTRI2, TFactS, NTNU Curated (7 up, 5 down); PMID 11741970, 12447993, 11687969, 17763417, 33758354, 34576190
- PRAP1: ExTRI2; PMID 20609221, 17407600
- LMNA: ExTRI2; PMID 15219855
- ABCG2: ExTRI2 (4 up, 1 down); PMID 30274780, 18588889, 26494468, 23262099, 24793792
- CCR9: ExTRI2; PMID 23460729
- ACER2: ExTRI2; PMID 25798247
- BCL2L11: ExTRI2, GEREDB (40 up, 0 down); PMID 17702754, 16153157, 12427831, 26418950, 28105181, 36358391, 12917327, 19405983 and 20 more
- HAVCR2: ExTRI2; PMID 27243212
- PVR: ExTRI2 (4 up, 0 down); PMID 15688018
- MGAT5: ExTRI2, NTNU Curated; PMID 10438459, 29800930
- ACVR1B: ExTRI2; PMID 34576190
- PTN (pleiotrophin): ExTRI2, TRRUST, DoRothEA_A (12 up, 0 down); PMID 16199533, 19058221, 19331172, 19059395, 19577542
- KCNN4: ExTRI2 (4 up, 0 down); PMID 23500546, 25144362, 34183755, 25071444
- CLU (clusterin): ExTRI2, TFactS, NTNU Curated (12 up, 0 down); PMID 15313936, 21995960, 9334243, 10215617, 10406964, 34830308, 10066375, 8827473 and 4 more
- NLRP3: ExTRI2 (3 up, 0 down); PMID 32140068, 36142258, 29854843
- MAOB: ExTRI2 (3 up, 0 down); PMID 11956220, 15279563
- STT3A: ExTRI2; PMID 35311117
- SARM1: ExTRI2; PMID 29669278
- SF1: ExTRI2; PMID 22199361
- JUNB: ExTRI2 (9 up, 2 down); PMID 37983263, 1372007, 18460027, 11896591, 10521486, 9417113, 33809485, 35185927 and 11 more
- TIMP3 (TIMP metallopeptidase inhibitor 3): ExTRI2, NTNU Curated (2 up, 1 down); PMID 9182717, 17553475, 25028693, 7642607
- PARPBP: ExTRI2 (2 up, 0 down); PMID 18848966, 18847535
- MIR218-1 (microRNA 218-1): ExTRI2; PMID 35668364
- WNT5A: ExTRI2; PMID 32273945, 25593127
- KRT10: ExTRI2; PMID 27584795
- ETS1: ExTRI2, TRRUST, GEREDB, NTNU Curated, DoRothEA_A (7 up, 0 down); PMID 1945412, 8247540, 1614856, 8423991
- CD244: ExTRI2; PMID 11342640, 15777706, 17300754, 12807490
- NFKB1: ExTRI2; PMID 15051419, 1740105
- DDIT4: ExTRI2 (6 up, 0 down); PMID 29909290, 34614448
- CCL20: ExTRI2, GEREDB (7 up, 0 down); PMID 19350575, 28602508, 27747243, 27590109, 25130722
- MMP1 (matrix metallopeptidase 1): ExTRI2, HTRI, TRRUST, TFactS, NTNU Curated, DoRothEA_A (201 up, 15 down); PMID 15090544, 19028685, 19708869, 20225236, 9334186, 10995748, 16707434, 10913304 and 178 more
- GALNT14: ExTRI2; PMID 27982029
- C1QTNF3 (C1q and TNF related 3): ExTRI2, NTNU Curated (3 up, 0 down); PMID 22644487
- CHRNE: ExTRI2; PMID 10493750
- ETV1: ExTRI2, NTNU Curated (7 up, 0 down); PMID 17634427, 31966787
- PLCD4: ExTRI2; PMID 17394098
- RHOC: ExTRI2; PMID 34615995
- ZBTB16: ExTRI2 (2 up, 0 down); PMID 12970399
- HSPA4: ExTRI2, NTNU Curated (6 up, 2 down); PMID 20566634, 1482045, 23639288, 9706866, 15033544
- DUSP6: ExTRI2 (3 up, 0 down); PMID 20554528
- LYPD3: GEREDB; PMID 17278103
- MMP8 (matrix metallopeptidase 8): ExTRI2 (4 up, 0 down); PMID 36005758, 25708656, 31279213
- TNFSF10: ExTRI2 (8 up, 0 down); PMID 18644981, 25827060, 11027498, 16442178, 17070520
- EDN1: ExTRI2, TRRUST, TFactS, NTNU Curated, DoRothEA_A (53 up, 1 down); PMID 12208352, 16740983, 16357303, 15785094, 7578260, 12764024, 11849876, 15855633 and 37 more
- KREMEN1: ExTRI2; PMID 32331523
- UFM1: ExTRI2; PMID 31829413
- SAT1: NTNU Curated; PMID 12713736
- BMP6: ExTRI2 (3 up, 0 down); PMID 38125029
- BAK1: ExTRI2, NTNU Curated (11 up, 0 down); PMID 17991745, 17929089, 19381065, 11389075, 19780038, 16158421, 18373696
- DAB2: ExTRI2 (2 up, 0 down); PMID 35441732
- FGF21: ExTRI2 (2 up, 0 down); PMID 34748822, 30579932
- BECN1: ExTRI2, TRRUST (9 up, 0 down); PMID 19060920, 25318890, 35878674, 33665189, 31931206, 17172800, 30372822, 27798869
- KCNA3: ExTRI2 (2 up, 0 down); PMID 22134923
- DNAJB4: ExTRI2, NTNU Curated (9 up, 0 down); PMID 17510411, 22529897, 18794131
- TXNIP: NTNU Curated (2 up, 0 down); PMID 18848838
- MIR222: ExTRI2 (2 up, 1 down); PMID 21245048, 24295494, 21706050
- BBC3: ExTRI2, NTNU Curated (20 up, 1 down); PMID 19638343, 20430872, 36483740, 25891762, 24566851, 23261451, 22394200, 21995961 and 1 more
- PSME3: ExTRI2; PMID 25908095
- HMGA1: ExTRI2 (3 up, 0 down); PMID 31300541, 15923078, 15064752, 17510387, 15192124, 33755320
- KLRC3: ExTRI2; PMID 17395694
- CD47 (CD47 molecule): ExTRI2 (2 up, 0 down); PMID 24606718, 28424250
- FLNA: ExTRI2; PMID 31747409, 34485398
- IL22: ExTRI2; PMID 29588546
- HBA2: ExTRI2 (2 up, 2 down); PMID 24336657, 10688646, 7721747
- SRRT (serrate, RNA effector molecule): ExTRI2; PMID 26404762
- SRR: ExTRI2 (2 up, 0 down); PMID 15681805, 11223948
- PERP: ExTRI2 (2 up, 0 down); PMID 30078679
- IL10: ExTRI2, CytReg (26 up, 1 down); PMID 25567680, 28100679, 20208006, 22992523, 16713974, 17237407, 15699140, 32385332 and 14 more
- HGF: ExTRI2, NTNU Curated (6 up, 0 down); PMID 10713700, 28826691, 19020551, 32399050, 24814288
- STAR: ExTRI2, TRRUST, SIGNOR, NTNU Curated (16 up, 2 down); PMID 19150388, 19022561, 21047949, 14673133, 11911955, 12390868, 18755854, 36233310 and 7 more
- FASLG: ExTRI2, TRRUST, TFactS, CytReg, NTNU Curated, DoRothEA_A (67 up, 1 down); PMID 14563113, 19670268, 9710625, 15546613, 10744679, 10811113, 11003676, 11397794 and 43 more
- SOCS3: ExTRI2, NTNU Curated (22 up, 0 down); PMID 17609438, 18571793, 22561846, 24631457, 31615122, 22311708, 17947670, 33739574 and 2 more
- MPO: ExTRI2; PMID 18458670
- ANGPTL2: ExTRI2 (2 up, 0 down); PMID 22345152, 35768842
- CCL18: ExTRI2; PMID 33230552
- LINC00174: ExTRI2 (2 up, 0 down); PMID 37434557
- LY6K: ExTRI2 (2 up, 0 down); PMID 22988241
- ARFGAP1: ExTRI2; PMID 16093346
- SYK: ExTRI2, TRRUST, NTNU Curated (7 up, 0 down); PMID 22354960, 29574093, 22940243
- IL18: ExTRI2, TFactS, CytReg (12 up, 1 down); PMID 10975835, 12176045, 22636674, 20538003, 12387830, 27278287, 22575763, 36497194
- PLK3: ExTRI2; PMID 21296815
- CD40LG (CD40 ligand): ExTRI2, TFactS (5 up, 0 down); PMID 8631992, 10510350, 17384531, 18285351
- EPO (erythropoietin): ExTRI2, NTNU Curated (2 up, 0 down); PMID 22138754, 10352021
- TACR1: ExTRI2; PMID 20007404
- MIR155HG: ExTRI2; PMID 21515911
- SLC2A3: ExTRI2; PMID 23851016
- HAS2: ExTRI2 (3 up, 0 down); PMID 32284328
- MMP3: ExTRI2, TRRUST, GEREDB, DoRothEA_A (64 up, 2 down); PMID 1429874, 15777790, 9334186, 14755151, 31434493, 36388837, 17348021, 12825130 and 50 more
- CCL1: ExTRI2; PMID 18981157
- PDK1: ExTRI2, TRRUST, NTNU Curated (5 up, 0 down); PMID 19910471, 26684827
- GSS: ExTRI2 (3 up, 0 down); PMID 12093805, 22244891
- ABCB11: ExTRI2 (3 up, 0 down); PMID 17135343
- STIM1: ExTRI2 (2 up, 0 down); PMID 25016017
- PRNP: ExTRI2 (5 up, 0 down); PMID 16952355, 22453173, 33767435, 32683652, 7912827, 11368906, 21586567
- CYP11A1: ExTRI2, TRRUST, GEREDB, DoRothEA_A (16 up, 1 down); PMID 11057754, 11325530, 17210646, 17218410, 8885243, 7629150, 21195129, 17213386 and 4 more
- IL27: ExTRI2 (2 up, 0 down); PMID 30541887, 21482740
- ALOX12: ExTRI2, TRRUST, NTNU Curated (20 up, 0 down); PMID 14518567, 10973489, 18590721, 20508969, 11914583, 16478997, 17215518, 16122700
- ARHGDIB: ExTRI2; PMID 37635218
- MEP1B: ExTRI2 (3 up, 0 down); PMID 34508852, 24258247, 10190276
- NCF2: ExTRI2 (4 up, 0 down); PMID 11483614, 15513967
- CXCL10: ExTRI2, CytReg (8 up, 6 down); PMID 19299558, 32365944, 24257594, 16094077, 25849666, 34572567, 22914602, 22675025 and 3 more
- GSTA4: ExTRI2; PMID 27065323, 35936694
- MIR494: ExTRI2 (3 up, 0 down); PMID 33898323, 28650977
- TNFAIP6: ExTRI2, SIGNOR (5 up, 0 down); PMID 8454627, 7935377, 7876106
- CCL3: ExTRI2 (3 up, 0 down); PMID 30816669, 12218153, 32751118
- DRD2: ExTRI2; PMID 9379490, 7689681
- ATM: ExTRI2; PMID 24793792
- SLC4A1 (solute carrier family 4 member 1 (Diego blood group)): ExTRI2; PMID 8977242
- TLR3: ExTRI2; PMID 18713996
- FSHB: ExTRI2, TFactS, NTNU Curated (18 up, 0 down); PMID 21659477, 23178797, 9794452, 8090607, 14570911, 17823303, 28007961, 9625677 and 8 more
- DIABLO: ExTRI2; PMID 12427831
- HBE1: ExTRI2; PMID 8423810
- ASAH2: ExTRI2, NTNU Curated (2 up, 0 down); PMID 21530485
- TSLP: ExTRI2, NTNU Curated (7 up, 0 down); PMID 20656951, 21148792, 22270071, 18787178, 28115699, 34833113
- EGFR: ExTRI2, TRRUST, DoRothEA_A (30 up, 3 down); PMID 10803405, 12791272, 28445956, 15923621, 28739874, 26097892, 20610622, 17617207 and 15 more
- ESR1: ExTRI2, NTNU Curated (9 up, 8 down); PMID 21860415, 15514030, 36596279, 1822395, 25400119, 34716429, 24366551, 18247370 and 7 more
- SPTAN1: ExTRI2; PMID 9130714, 19878434
- XIAP: ExTRI2 (2 up, 0 down); PMID 29581832
- DNMT1: ExTRI2 (7 up, 0 down); PMID 28036297, 29693707, 11368904, 25949795, 33316384, 10721735, 27620163, 10447688 and 1 more
- PTPN1: ExTRI2; PMID 27984084
- TRPC6: GEREDB; PMID 12529250
- NUCLEOLIN: ExTRI2 (3 up, 0 down); PMID 26918608, 34615995
- ANXA2: ExTRI2; PMID 38184503
- MAP3K1: ExTRI2, TRRUST, NTNU Curated (3 up, 0 down); PMID 9710625, 21969564, 10652293, 22582703, 9733728
- OPRK1: ExTRI2; PMID 30664863
- PER1: ExTRI2 (3 up, 0 down); PMID 17994337
- CACNA1C: ExTRI2; PMID 35537103
- TTPA: TFactS
- APOH: ExTRI2 (2 up, 0 down); PMID 20665665, 17854747
- HCN4: ExTRI2; PMID 19477969
- SLC47A1: ExTRI2; PMID 19745787
- MEF2D: TRRUST; PMID 12054430
- GIPR: ExTRI2 (2 up, 0 down); PMID 23002036
- GTF3A: TFactS
- SPI1: ExTRI2, TRRUST, TFactS, GEREDB, DoRothEA_A (10 up, 0 down); PMID 9988737, 17283046, 18026136, 17934488, 12393465, 34113102
- CAMK2G: ExTRI2 (2 up, 0 down); PMID 29360953
- FOS: ExTRI2, TFactS, GEREDB, NTNU Curated, DoRothEA_A (85 up, 12 down); PMID 12392213, 14561487, 10858536, 15467742, 9217081, 8934539, 12231642, 10521486 and 126 more
- PTPRO: ExTRI2, NTNU Curated (4 up, 0 down); PMID 22001392, 19095770
- ABCC2: ExTRI2; PMID 26049102
- SST: ExTRI2; PMID 1974651, 10523647
- FLT1: ExTRI2, NTNU Curated; PMID 12921977, 31004367
- DCSTAMP (dendrocyte expressed seven transmembrane protein): ExTRI2 (2 up, 1 down); PMID 28939042, 17402846
- CCND3: ExTRI2 (5 up, 0 down); PMID 18694821, 24441043, 27776973, 17416736, 27563828, 22459146
- MRGPRF: ExTRI2 (2 up, 0 down); PMID 17964626, 16699017
- ATG5 (autophagy related 5): ExTRI2; PMID 19783847
- PLEK: ExTRI2; PMID 18309110
- S100A7: ExTRI2; PMID 26633653, 35498722
- IRF3: ExTRI2; PMID 10747925
- F2RL1: ExTRI2; PMID 22227167
- AFP: ExTRI2, NTNU Curated (3 up, 2 down); PMID 1708774, 7537266, 1378295, 7510474
- PPP3CA: ExTRI2 (13 up, 0 down); PMID 20164845, 25536346, 21212405, 12939282, 35418961, 19402132, 23071295, 20531301 and 1 more
- CDKN2A: ExTRI2, NTNU Curated (7 up, 2 down); PMID 21555589, 15688012, 10856241, 22997239, 11402335, 35023014, 36830797, 23993963 and 5 more
- MIR183: ExTRI2 (2 up, 0 down); PMID 32886291
- XRCC4: ExTRI2; PMID 36551554
- ITGAV: ExTRI2 (2 up, 0 down); PMID 30683841, 33408774, 20939933
- S100A2: ExTRI2, NTNU Curated; PMID 22747445
- MAPRE2: ExTRI2; PMID 2548844
- CA2: ExTRI2, TRRUST; PMID 11382925
- CYP21A2: ExTRI2 (2 up, 0 down); PMID 17213386, 2365694
- SP7: ExTRI2; PMID 26496941
- LZTFL1: ExTRI2; PMID 31895934
- MAPKAP1: ExTRI2 (2 up, 0 down); PMID 21745629
- NFE2L2: ExTRI2 (2 up, 0 down); PMID 31136958, 25935309, 19282378
- WT1: ExTRI2 (3 up, 0 down); PMID 30395942
- MYF5: ExTRI2 (2 up, 0 down); PMID 9427286
- DBH: ExTRI2, GEREDB; PMID 9727025, 10908602, 14512028
- FUT1: ExTRI2 (2 up, 0 down); PMID 25239830, 29130097
- IL17F: ExTRI2; PMID 29588546
- BDKRB1 (bradykinin receptor B1): ExTRI2, TFactS, DoRothEA_A (4 up, 0 down); PMID 11400173, 11400161, 10842322, 22868213
- MIR199A1: ExTRI2; PMID 31740785
- TIMP1: ExTRI2, TFactS, GEREDB, NTNU Curated (36 up, 4 down); PMID 12525489, 8557686, 8559663, 8601460, 1420363, 10497161, 27302771, 10051488 and 25 more
- NOS3: ExTRI2, TRRUST, GEREDB, NTNU Curated (33 up, 5 down); PMID 11382920, 17933457, 16453281, 17919072, 18556800, 20371606, 34233447, 24849420 and 19 more
- CYP4A11 (cytochrome P450 family 4 subfamily A member 11): GEREDB, NTNU Curated; PMID 17481938
- NFATC2: ExTRI2; PMID 15314684, 8441422, 11287617
- CSF1: ExTRI2, TRRUST, TFactS, CytReg (4 up, 1 down); PMID 7642615, 24994901, 18619508, 20925194, 24769444, 17922812, 8981362, 24264044
- MET: ExTRI2, TFactS (12 up, 0 down); PMID 10713700, 12145210, 25908454, 11238734, 18096084, 12493776, 11053448, 8175699
- MC3R: ExTRI2; PMID 25701401
- OPRM1: TRRUST, NTNU Curated (2 up, 0 down); PMID 18523482, 11901219, 18463202
- GAST: ExTRI2, TFactS (3 up, 1 down); PMID 16139800, 23765435, 21852362
- LDHA: TRRUST; PMID 9723176
- STMN1: ExTRI2, TRRUST, DoRothEA_A (4 up, 3 down); PMID 15474303, 20594188, 17182846, 36608439
- HSP90AB1: ExTRI2; PMID 35368874, 12905631
- FADD: ExTRI2; PMID 34360606
- WDR35: ExTRI2 (3 up, 0 down); PMID 24466034
- VEGFC: ExTRI2 (3 up, 0 down); PMID 31545498, 22986533
- NOX5: ExTRI2, TRRUST, DoRothEA_A (4 up, 0 down); PMID 22348975
- IGFBP3: ExTRI2 (2 up, 1 down); PMID 37192967, 28393842, 16199889
- LGALS4: ExTRI2 (3 up, 2 down); PMID 11903046, 7862133, 12031798, 9726817
- ISYNA1: ExTRI2 (4 up, 3 down); PMID 23981673, 30820719, 16274887, 20430007, 32144684, 17105733
- IL6: ExTRI2, TRRUST, TFactS, CytReg, NTNU Curated, DoRothEA_A (211 up, 18 down); PMID 20225236, 10542237, 11120852, 15158360, 20511231, 18502099, 25567680, 24676671 and 195 more
- TREM1: ExTRI2 (4 up, 0 down); PMID 26738569, 26397033, 21683719
- PTPN6: ExTRI2, GEREDB, NTNU Curated (2 up, 0 down); PMID 11278771
- DLD: ExTRI2; PMID 9614065
- PLPP1: ExTRI2; PMID 31534541
- CXCL2: ExTRI2, TFactS, CytReg, GEREDB, NTNU Curated (7 up, 0 down); PMID 15666090, 19299558, 12914794, 14597166, 30323351, 38199515
- ST3GAL3 (ST3 beta-galactoside alpha-2,3-sialyltransferase 3): ExTRI2; PMID 21165949
- ETV4: ExTRI2; PMID 16786139
- VWF: ExTRI2; PMID 27106123
- SPARC: ExTRI2, GEREDB (5 up, 0 down); PMID 12370830, 11042689, 29152770
- RAB11A: ExTRI2 (2 up, 0 down); PMID 17388783, 15972968
- HSPA1B (heat shock protein family A (Hsp70) member 1B): ExTRI2; PMID 28317868, 19997117
- FALEC: ExTRI2; PMID 34203279
- FBXO10: ExTRI2; PMID 24008983
- MELTF: ExTRI2, TRRUST (6 up, 1 down); PMID 8836133, 8794287, 1963084, 30619121, 14517094
- NFKBIZ: ExTRI2; PMID 12832416
- AGER: ExTRI2 (2 up, 0 down); PMID 26825459, 33192536
- CASP3: ExTRI2, NTNU Curated (7 up, 1 down); PMID 21996423, 16905119, 14617628, 12391261, 21205529, 20813180
- CDK2: ExTRI2 (2 up, 1 down); PMID 17655502, 19513502, 29791873
- JUN: ExTRI2, TRRUST, TFactS, NTNU Curated (89 up, 9 down); PMID 9502786, 19671687, 10022869, 17626252, 16007074, 9731701, 9716184, 15994313 and 113 more
- EIF3H: ExTRI2; PMID 32064160
- PRM3: ExTRI2; PMID 15691336
- GMCL1: ExTRI2; PMID 12093805
- VEGFA: ExTRI2, HTRI, TRRUST, TFactS, NTNU Curated, DoRothEA_A (169 up, 7 down); PMID 19553068, 11731421, 11678207, 10885623, 11204570, 11281649, 14602779, 15039660 and 117 more
- SLC2A2: ExTRI2, NTNU Curated (2 up, 0 down); PMID 12526103, 7487103, 35729232, 27568038
- STK39: ExTRI2; PMID 14988727
- SLC17A5: ExTRI2; PMID 23532846
- PACERR: ExTRI2; PMID 35136486
- IGFBP7: ExTRI2; PMID 35752325
- IL23R: ExTRI2; PMID 29588546
- MIR144: ExTRI2; PMID 23546882
- IL2RB (interleukin 2 receptor subunit beta): ExTRI2 (2 up, 0 down); PMID 8229996
- CCN2: ExTRI2, TRRUST (42 up, 3 down); PMID 20711235, 31451010, 25121739, 24486572, 27486656, 19494316, 36578010, 12571253 and 18 more
- CCL15: ExTRI2, CytReg (3 up, 0 down); PMID 16364464
- MAPK14: ExTRI2 (2 up, 1 down); PMID 16912279, 17724032, 22315508
- CTSK: ExTRI2, NTNU Curated (15 up, 0 down); PMID 14993931, 17897792, 26760306, 29663382, 34401407, 25048708, 30816596
- MYOF (myoferlin): ExTRI2; PMID 36827461
- DMP1: ExTRI2; PMID 12489182, 15308641, 15601844
- RNF130: ExTRI2; PMID 9337858
- ZFP36: ExTRI2, GEREDB (2 up, 0 down); PMID 7682301, 32248342, 37983263
- GALNT1: ExTRI2; PMID 31836847
- IGF1: ExTRI2, HTRI, NTNU Curated, DoRothEA_A (8 up, 1 down); PMID 19103645, 19920132, 8439327, 8206951, 30293548, 11566442, 17108143, 9625442 and 7 more
- CCR7: ExTRI2 (4 up, 0 down); PMID 15226448, 22158872, 25797200, 12145210, 27009073, 25557171
- KITLG: ExTRI2, CytReg (10 up, 0 down); PMID 17145782, 20053993, 30841931, 28580775
- IL13: ExTRI2, CytReg, Pavlidis2021 (13 up, 3 down); PMID 21989417, 15494506, 35732647, 19417211, 15163701, 33188077, 15961692, 31082387 and 4 more
- RELA: ExTRI2; PMID 12181357, 8918242
- GFAP: ExTRI2, TFactS, NTNU Curated (16 up, 1 down); PMID 24123203, 26134308, 7568884, 11705637, 8027758, 18055541, 16303762, 2033651 and 10 more
- PDGFRB: ExTRI2; PMID 23064464, 36045346, 25866311, 28692045, 25961698
- IGF2: ExTRI2, TFactS (2 up, 0 down); PMID 8493103
- SLC46A1: ExTRI2, TFactS (2 up, 0 down); PMID 19643086
- KLK6: NTNU Curated; PMID 9495317
- NACC1: ExTRI2 (3 up, 0 down); PMID 14521994
- SIRT1: ExTRI2, NTNU Curated (4 up, 2 down); PMID 22610349, 23161884, 21873234, 33766523, 18823944
- CDH2: ExTRI2, NTNU Curated (4 up, 3 down); PMID 19578744, 28978088, 30013361, 37119763, 23271561
- TRAF3IP2: ExTRI2 (2 up, 0 down); PMID 23085260, 12759449
- LOX: ExTRI2 (8 up, 1 down); PMID 30272163, 30701028, 30553442, 26646068, 19583806, 32649012, 31317653, 21546528
- EZR (ezrin): ExTRI2, HTRI, TRRUST, NTNU Curated, DoRothEA_A (8 up, 0 down); PMID 19164283, 25915860, 28939985
- CCL11: ExTRI2; PMID 30841931, 9299399, 10549054, 38195933
- BRF1 (BRF1 general transcription factor IIIB subunit): ExTRI2, NTNU Curated (5 up, 1 down); PMID 21106530, 25400119, 27697617
- CHAC1: ExTRI2; PMID 27986595
- MIF: ExTRI2 (9 up, 0 down); PMID 21030269, 33844457, 20693579, 35996525
- CBS: ExTRI2 (2 up, 0 down); PMID 31394193, 38058844
- ADAMTS5: ExTRI2; PMID 27067395
- COL8A1: ExTRI2; PMID 36375776
- TBP: ExTRI2 (6 up, 0 down); PMID 18710943, 21106530, 23454483
- IRAK3: ExTRI2, NTNU Curated (6 up, 1 down); PMID 22154382, 27562721, 22928050, 30617222
- MAPT: ExTRI2 (2 up, 0 down); PMID 34723199, 29245902
- TPSB2: ExTRI2 (5 up, 0 down); PMID 15464728
- LYVE1: ExTRI2 (3 up, 0 down); PMID 11051047, 11577103, 9867253
- GNLY (granulysin): ExTRI2, NTNU Curated (3 up, 0 down); PMID 11722647, 12460196, 15606802
- TNFRSF8: ExTRI2, NTNU Curated (5 up, 1 down); PMID 12875982, 17973241, 25961698, 19932769
- ATF2: ExTRI2 (5 up, 0 down); PMID 15741166, 12665585, 18931081, 23800081, 9769910, 12751796, 15640148
- PDE6B: ExTRI2; PMID 9380509
- HSF1: ExTRI2; PMID 27041924
- MIR101-2: ExTRI2; PMID 25260594
- CNOT3: ExTRI2; PMID 37919290
- SLTM: ExTRI2; PMID 31611604, 34799560
- NOTCH1: ExTRI2 (5 up, 1 down); PMID 28776955, 31450635, 27941886, 18604200
- TNFSF11 (TNF superfamily member 11): ExTRI2, GEREDB (5 up, 1 down); PMID 19671684, 14977979, 23396374, 21401926, 26362732
- SMAD3: ExTRI2 (2 up, 2 down); PMID 10871633, 26966274, 11134003
- REN: ExTRI2, TRRUST, TFactS, GEREDB, DoRothEA_A (5 up, 0 down); PMID 9690204, 12136269
- CLDN3: ExTRI2 (4 up, 0 down); PMID 28383479, 34449209
- ATP6AP2: ExTRI2; PMID 25994957
- PGLYRP2: ExTRI2; PMID 16714290
- BACE1: ExTRI2 (4 up, 0 down); PMID 22726800, 18005001, 21897006, 14701757, 18255190
- NOX1: ExTRI2, NTNU Curated (5 up, 0 down); PMID 18638447, 29957360, 18309110, 22636674
- IRF4: ExTRI2; PMID 37657595, 37767768
- HECA: ExTRI2; PMID 9142914
- CXCL14: ExTRI2 (2 up, 0 down); PMID 31728901, 19276362
- CTNNB1: ExTRI2, TFactS, NTNU Curated (5 up, 1 down); PMID 14706452, 22461029, 34374295, 33314480, 18679426, 23752183, 26996564, 32273945
- CDK5R2: ExTRI2; PMID 19437621
- SNAI1: ExTRI2 (9 up, 1 down); PMID 20851575, 25483191, 32690100, 27473084, 32324277, 19462441, 21829520
- CD274: ExTRI2 (36 up, 3 down); PMID 36357569, 34045311, 34805266, 32616192, 32024543, 31672701, 33247999, 33030957 and 25 more
- PON1: ExTRI2, HTRI, NTNU Curated; PMID 21044622
- VDR: ExTRI2, TRRUST, DoRothEA_A (14 up, 1 down); PMID 15930183, 17121851, 11983707, 17088408, 12649194, 12475989, 17556531, 15037631 and 1 more
- GNRH1: ExTRI2 (5 up, 3 down); PMID 30063946, 9121495, 8838143, 9212061, 23393128, 12586760, 15976007, 9795199 and 1 more
- CD8A: ExTRI2; PMID 16190982, 33758366
- MIR99A: ExTRI2 (2 up, 0 down); PMID 31587482
- FGF7: ExTRI2, TRRUST, GEREDB (4 up, 0 down); PMID 15840658, 12213591, 15677771, 30777021, 11114331, 11348477
- CMPK1: ExTRI2; PMID 21829520
- CD68 (CD68 molecule): ExTRI2, TFactS, GEREDB (4 up, 0 down); PMID 9479000
- SRC: ExTRI2, GEREDB (2 up, 0 down); PMID 18216279, 37439249, 22940243, 29574093, 1906140
- SELE: ExTRI2, NTNU Curated, DoRothEA_A (21 up, 0 down); PMID 9103451, 9317150, 21659524, 26659566, 16455066, 18761727, 1703529, 12408953 and 9 more

Repressed targets (243):
- ADAMTS4: ExTRI2 (2 up, 1 down); PMID 21334453, 22832115
- ADIPOQ: ExTRI2; PMID 23793828, 24046454
- AGTRAP (angiotensin II receptor associated protein): ExTRI2 (1 up, 1 down); PMID 18566341, 37939250
- AKR1B10: ExTRI2, NTNU Curated (6 up, 3 down); PMID 19236911, 22329800, 28219640, 25463304
- ALAS1: ExTRI2; PMID 12433930
- ALB: ExTRI2, NTNU Curated (0 up, 3 down); PMID 7537266, 8114691, 10352021
- APOA1: ExTRI2 (0 up, 3 down); PMID 18610838, 24038215, 27234962
- APOC3: ExTRI2, TRRUST, GEREDB (1 up, 2 down); PMID 9760243
- APOE: ExTRI2, GEREDB (5 up, 5 down); PMID 17553793, 17456467, 16601234, 30909560, 21070853, 15181251, 8018731
